Relations of Homo sapiens hydrogen peroxide in Recon X, through Pathway Commons
The pairs below are inferred automatically from reactions and complexes. Any citations are for those, not for the pair itself.

hydrogen peroxide is produced from (15Z)-tetracosenoyl-CoA [PMID 20626744]; (23S)-23,25,26-trihydroxycalciol [PMID 11012668]; (25R)-3alpha,7alpha,12alpha-trihydroxy-5beta-cholestan-26-oyl-CoA(4-) [PMID 8943006, 11356170]; (2S,6R,10R)-Trimethyl-hendecanoyl-CoA [PMID 9271077, 11356164]; (4Z,7Z,10Z,13Z,16Z)-docosapentaenoyl-CoA [PMID 17458872, 18536048]; (5-hydroxyindol-3-yl)acetaldehyde [PMID 11306106]; (6Z,9Z,12Z,15Z)-octadecatetraenoyl-CoA [PMID 20558530]; (6Z,9Z,12Z,15Z,18Z)-tetracosapentaenoyl-CoA; (6Z,9Z,12Z,15Z,18Z,21Z)-tetracosahexaenoyl-CoA [PMID 8656081, 11500517, 11734571]; (9Z,12Z,15Z,18Z)-tetracosatetraenoyl-CoA; (9Z,12Z,15Z,18Z,21Z)-Tetracosaheptaenoyl-CoA; 1,4-butanediammonium [PMID 6403048, 9119395, 12072962, 15795708, 17006978]; 15(S)-HPETE(1-) [PMID 9870464, 11323741]; 2,5-dihydroxybenzaldehyde [PMID 11569919, 16143537]; 2-methyl-3-oxopropanoate [PMID 11569919, 16143537]; 2-phenylethanaminium [PMID 8920635, 9653080, 10389141, 15035803]; 25-Hydroxyvitamin D3-26,23-lactol [PMID 11012668]; 3-hydroxykynurenamine [PMID 8920635, 9653080, 15035803]; 3-methoxytyramine [PMID 4398930, 8515683, 10867119]; 4,8,12-trimethyltridecanoyl-CoA(4-) [PMID 9271077, 11356164]; 5,6-dihydroxyindole-2-carboxylate [PMID 11171088]; 5-hydroxykynurenamine [PMID 8920635, 9653080, 15035803]; 9H-xanthine [PMID 1643670, 8343533, 8670112, 12637268, 16087479, 16756494 and 3 more]; D-alanine [PMID 9153402]; D-argininium(1+) [PMID 8103425, 9153402].
hydrogen peroxide is produced from D-aspartate(1-) [PMID 9820813, 12209855]; D-ornithinium(1+) [PMID 8103425, 9153402]; D-proline [PMID 16141519]; L-Normetanephrine [PMID 8920635, 9653080, 15035803]; L-ascorbate; L-lysinium(1+) [PMID 6811962, 10485319, 10772957]; L-pipecolic acid [PMID 10772957]; N(1),N(12)-diacetylsperminium(2+) [PMID 9359869, 11454677]; N(1)-acetylspermidinium(2+) [PMID 9359869, 11454677]; N(1)-acetylsperminium(3+) [PMID 9359869, 11454677, 12477380]; N(tele)-methylhistaminium [PMID 8920635, 9653080, 12072962, 15035803]; N-acetyl-5-methoxykynuramine [PMID 12044950]; N-acetylputrescinium [PMID 4156831]; N-methylputrescinium(2+) [PMID 2051998, 3111885]; NADPH(4-) [PMID 15677770, 15972824, 16275926, 17607945, 18192505, 21072051 and 8 more]; adipoyl-CoA [PMID 9827430, 15060085]; adrenaline [PMID 8920635, 9653080, 15035803]; alloxan [PMID 10600166]; ammonioacetone [PMID 10328770, 12878330]; arachidonoyl-CoA(4-) [PMID 7775433, 10407780]; coenzyme A(4-) [PMID 1679347, 3821403, 7487879, 7876265, 8188243, 9469587 and 16 more]; cyanate [PMID 11013238]; decanoyl-CoA(4-) [PMID 6240978, 7876265, 11411544, 17603022]; dioxygen [PMID 11514595, 15677770, 15972824, 16275926, 17607945, 18192505 and 9 more]; dopaminium(1+) [PMID 6408492, 8920635, 9653080, 15035803].
hydrogen peroxide is produced from dopaminoquinone [PMID 9164836]; formate [PMID 12044950]; gamma-linolenoyl-CoA(4-) [PMID 7775433, 10407780]; glutathione disulfide(2-) [PMID 3619451, 12427732, 15802613, 17015272, 17015273]; glycine [PMID 9038835]; glycolate [PMID 4705431, 9038835, 10777549, 10978532, 17669354, 18215067]; glyoxylate [PMID 4705431, 9038835, 10777549]; hexacosanoyl-CoA [PMID 7876265, 17458872]; histaminium [PMID 8920635, 9653080, 10344773, 15035803, 19764817]; hydrogensulfite [PMID 11013238, 12763039, 16475804, 17459792]; hypochlorous acid [PMID 10753880]; hypothiocyanous acid [PMID 9665099, 11013238]; hypoxanthine [PMID 1643670, 3010873, 8343533, 8670112, 11993848, 17301077 and 3 more]; icosanoyl-CoA; lauroyl-CoA(4-) [PMID 6240978, 7876265, 11411544, 17603022]; methylammonium [PMID 9131641, 11136547, 14715500]; myristoyl-CoA(4-) [PMID 6240978, 7876265, 11411544, 17603022]; noradrenaline [PMID 8920635, 9653080, 15035803]; octanoyl-CoA(4-) [PMID 11411544]; palmitoyl-CoA(4-) [PMID 7876265, 8159712, 11411544]; pristanoyl-CoA [PMID 1679347, 7487879, 8188243, 11591435, 12814641, 15599942]; proton [PMID 15677770, 15972824]; pyridoxal [PMID 6380540, 22279051]; pyridoxamine 5'-phosphate(1-) [PMID 6380540]; pyridoxaminium(1+) [PMID 6088736, 9601034].
hydrogen peroxide is produced from pyridoxine [PMID 6088736, 9601034]; pyridoxine 5'-phosphate(2-) [PMID 6380540, 15182361]; sarcosine [PMID 10642506]; serotonin(1+) [PMID 2764901, 6408492, 8920635, 9653080, 11134050, 15035803]; spermidine(3+) [PMID 7040832, 10047787, 10657958]; spermine monoaldehyde(+3) [PMID 7040832, 10047787]; spermine(4+) [PMID 7040832, 10047787, 11454677, 12141946, 12727196]; stearoyl-CoA(4-); superoxide [PMID 166094, 199619, 210504, 1332049, 1668270, 1904126 and 25 more]; tetracosanoyl-CoA; trimethylenediaminium [PMID 8920635, 9653080, 15035803]; tryptaminium [PMID 8920635, 9653080, 9924972, 15035803]; tyraminium [PMID 8255365, 11336106, 14697899]; urea [PMID 10600166].
hydrogen peroxide is used to produce 1,4-butanediammonium [PMID 6403048, 12072962, 15795708, 17006978]; 2,5-dihydroxybenzaldehyde [PMID 11569919, 16143537]; 2-aminoacrylic acid [PMID 2997169, 3153466, 3475693]; 2-methyl-3-oxopropanoate [PMID 11569919, 16143537]; 3,3',5-triiodo-L-thyronine [PMID 2997169, 3153466, 3475693]; 9H-xanthine [PMID 1643670, 8343533, 16087479, 16756494, 18600557]; L-threonate [PMID 9296457, 10727845]; L-thyroxine [PMID 2997169, 3153466, 3475693]; N-acetyl-5-methoxykynuramine [PMID 12044950]; acetaldehyde [PMID 8769411, 19382904, 19382905]; alloxan [PMID 10600166]; cyanate [PMID 11013238]; dioxygen [PMID 1657986, 1999334, 3755525, 9395452, 10656833, 12054464 and 2 more]; dopaminoquinone [PMID 9164836]; formaldehyde [PMID 10464338, 10777476, 14972011]; formate [PMID 12044950]; glutathione disulfide(2-) [PMID 807573, 3457020, 3619451, 3693360, 8428933, 9639555 and 16 more]; hydrogensulfite [PMID 11013238]; hypochlorous acid [PMID 206633, 225142, 3032796, 7866270, 9348429, 10519157 and 12 more]; hypothiocyanous acid [PMID 265188, 348097, 352945, 396883, 3349029, 8120219 and 19 more]; hypoxanthine [PMID 1643670, 3010873, 8343533, 11993848]; iodine atom [PMID 3153466, 3475693]; oxalate(2-) [PMID 9296457, 10727845]; pyridoxamine 5'-phosphate(1-) [PMID 6380540]; pyridoxaminium(1+) [PMID 6088736, 9601034].
hydrogen peroxide is used to produce pyridoxine [PMID 6088736, 9601034]; pyridoxine 5'-phosphate(2-) [PMID 6380540, 15182361]; urea [PMID 10600166]; water [PMID 1657986, 1999334, 3755525, 9395452, 10656833, 12054464 and 2 more].
hydrogen peroxide reacts with 2,3-diketogulonate [PMID 9296457, 10727845]; 2,5-dihydroxybenzoate [PMID 11569919, 16143537]; 3,5-diiodo-L-tyrosine [PMID 2997169, 3153466, 3475693]; 3-iodo-L-tyrosine [PMID 2997169, 3153466, 3475693]; 4-ammoniobutanal [PMID 6403048, 12072962, 15795708, 17006978]; 7,9-dihydro-1H-purine-2,6,8(3H)-trione [PMID 1643670, 8343533, 10600166, 16087479, 16756494, 18600557]; 9H-xanthine [PMID 1643670, 3010873, 8343533, 11993848]; N-gamma-Acetyl-N-2-Formyl-5-Methoxykynurenamine [PMID 12044950]; ammonium [PMID 6088736, 6380540, 6403048, 9601034, 12072962, 15795708 and 1 more]; chloride [PMID 206633, 225142, 3032796, 7866270, 9348429, 10519157 and 12 more]; dopaminium(1+) [PMID 9164836]; ethanol [PMID 8769411, 19382904, 19382905]; glutathionate(1-) [PMID 807573, 3457020, 3619451, 8428933, 12427732, 15802613 and 6 more]; iodide [PMID 67547, 1722671, 3153466, 3475693]; methanol [PMID 10464338, 10777476, 14972011]; methylmalonic acid [PMID 11569919, 16143537]; pyridoxal [PMID 6088736, 9601034]; pyridoxal 5'-phosphate(2-) [PMID 6380540, 15182361]; thiocyanate [PMID 265188, 348097, 352945, 396883, 3349029, 8120219 and 19 more].